MiR-323a-3p inhibits gefitinib resistance acquisition by targeting ErbB3/PI3K/Akt-EGFR/Erk1/2 signaling in colorectal cancer
MiR-323a regulates ErbB3/EGFR and blocks gefitinib resistance acquisition in colorectal cancer. Yuanzhou Zhang, et al. Cell Death Dis. 2022 Mar;13(3):256. PMC8940899, F7

A Erbb3/EGFR pathway is activated in gefitinib resistance CRC cells. B MiR-323a-3p inhibits phosphorylation of Erk1/2-PI3K/Akt/GSK3β by targeting ErbB3/EGFR directly. C MiR-323a-3p blocks acquired gefitinib resistance by targeting ErbB3/PI3K/Akt-EGFR/Erk1/2 signaling.

Text mining of the figure suggests these Homo sapiens genes: EGFR, ERBB3, GSK3B
Text mining of the figure suggests these Mus musculus genes: ras, Egfr, Erbb3, Gsk3b
